Automatic matches of the figure's words to Homo sapiens gene names (unchecked): ST20, ST18, ST14, ST13

Caption: Ciona robusta cardiopharyngeal gene regulatory network and tunicate phylogeny. a–c Regulatory network diagrams for cardiopharyngeal founder lineage cells during three embryonic stages. Schematics on the left indicate stage and cell lineage. Background colors delineate discrete regulatory modules. Solid lines indicate regulatory connections supported by functional enhancer analysis, while dashed lines indicate regulatory connections supported by expression data. Circles represent signal dependent activation and double slanted lines represent signal transduction. a Initial specification of the cardiopharyngeal founder cells (pink) through exclusive up-regulation of Mesp and subsequent expression of Ets1/2. b Signal-dependent regulation of early trunk ventral cell genes by Ets1/2 and an unknown ATTA-binding co-factor. Ets1/2 activation in the TVCs is dependent on FGF9/16/20 signaling transduced by the MapK pathway. c Presumptive modules differentially regulated by FoxF, Hand-like, or GATAa. FoxF is portrayed as the primary regulator of TVC migration, while GATAa regulates a highly conserved heart “kernel” in conjunction with BMP2/4 signaling. F1, H1, H2, and K1 represent hypothetical target genes. Figure is based on Woznica et al. and Cota et al. [, ]. d Simplified tunicate phylogeny based on DeBiasse et al. (in prep), that is congruent with Delsuc et al. []. Background colors represent sub-clades, Phlebobranchia (yellow), Stolidobranchia (red), or Appendicularia (blue)
Paper: Variable levels of drift in tunicate cardiopharyngeal gene regulatory elements. William Colgan, et al. EvoDevo. 2019;10:24. PMC6790052, F1
Pathway figure: Ciona robusta cardiopharyngeal gene regulatory network and tunicate phylogeny
